GLDN mutation
KEGG variant 342035v1, Homo sapiens
Type: Loss of function
Gene: GLDN  gliomedin isoform 1 precursor

Variations
mutations; OmimVar: 608603

Networks
IgSF CAM signaling (nt06546)

Diseases
Lethal congenital contractural syndrome (H00865)

References
Maluenda J et al. Mutations in GLDN, Encoding Gliomedin, a Critical Component of the Nodes of Ranvier, Are Responsible for Lethal Arthrogryposis. Am J Hum Genet 99:928-933 (2016) doi:10.1016/j.ajhg.2016.07.021
